Regulator: (R)-salbutamol
Type: chemical
Organism: Homo sapiens
Identifier: CHEBI:8746

Targets:
- (R)-salbutamol (chemical) up-regulates the activity of ADRB1 by chemical activation. PMID 20590599
- (R)-salbutamol (chemical) up-regulates the activity of ADRB2 by chemical activation. PMID 22182578, PMID 20590599